EC 5.4.2.8: phosphomannomutase

Reaction catalysed:
- alpha-D-mannose 1-phosphate = D-mannose 6-phosphate
Other names: phosphomannose mutase
Comments:
- alpha-D-mannose 1,6-bisphosphate or alpha-D-glucose 1,6-bisphosphate can act as cofactor.
- Formerly EC 2.7.5.7.
Class: Isomerases (EC 5.-.-.-) > Intramolecular transferases (EC 5.4.-.-) > Phosphotransferases (phosphomutases) (EC 5.4.2.-)
Rhea reactions: alpha-D-mannose 1-phosphate = D-mannose 6-phosphate (RHEA:11140)
Cofactors recorded on its proteins: Mg(2+) (40)
Pathways recorded on its proteins:
- Nucleotide-sugar biosynthesis; GDP-alpha-D-mannose biosynthesis; alpha-D-mannose 1-phosphate from D-fructose 6-phosphate (45)
- Bacterial outer membrane biogenesis; LPS O-antigen biosynthesis (7)
- Bacterial outer membrane biogenesis; lipopolysaccharide biosynthesis (4)
- Capsule biogenesis; capsule polysaccharide biosynthesis (1)
- Amino-acid biosynthesis (1)

Swiss-Prot proteins (53 in 48 organisms):
- Arabidopsis thaliana (Mouse-ear cress): PMM (O80840)
- Azospirillum brasilense: exoC (P45632)
- Babesia bovis: PMM (O43976)
- Bos taurus (Bovine): PMM2 (Q3SZJ9)
- Caenorhabditis elegans: F52B11.2 (Q9XUE6)
- Candida albicans (strain SC5314 / ATCC MYA-2876) (Yeast): PMM1 (P31353)
- Dendrobium officinale (Orchid): PMM (A0A0U1WZ18)
- Dictyostelium discoideum (Social amoeba): pmmA (Q54X03), pmmB (Q86B09)
- Drosophila melanogaster (Fruit fly): Pmm2 (Q9VTZ6)
- Encephalitozoon cuniculi (strain GB-M1) (Microsporidian parasite): SEC53 (Q8SVM5)
- Escherichia coli: manB (P37742), manB (P37755)
- Escherichia coli (strain K12): manB (P24175)
- Escherichia coli O157:H7: manB (O85343)
- Galdieria sulphuraria (Red alga): PMM (M2VWL5)
- Glycine max (Soybean) (Glycine hispida): PMM (Q1W376)
- Haemophilus influenzae (strain ATCC 51907 / DSM 11121 / KW20 / Rd): HI_0740 (Q57290)
- Homo sapiens (Human): PMM1 (Q92871), PMM2 (O15305)
- Klebsiella pneumoniae: manB (Q48463)
- Leishmania major: pmm (Q4Q1M7)
- Leishmania mexicana: pmm (Q95ZD7)
- Macaca fascicularis (Crab-eating macaque) (Cynomolgus monkey): PMM2 (Q60HD6)
- Methanocaldococcus jannaschii (strain ATCC 43067 / DSM 2661 / JAL-1 / JCM 10045 / NBRC 100440) (Methanococcus jannaschii): manB (Q57842)
- Mus musculus (Mouse): Pmm1 (O35621), Pmm2 (Q9Z2M7)
- Mycoplasmoides genitalium (strain ATCC 33530 / DSM 19775 / NCTC 10195 / G37) (Mycoplasma genitalium): manB (P47299)
- Mycoplasmoides pirum (Mycoplasma pirum): manB (P47723)
- Mycoplasmoides pneumoniae (strain ATCC 29342 / M129 / Subtype 1) (Mycoplasma pneumoniae): manB (P75050)
- Nicotiana benthamiana: PMM (Q1W375)
- Nicotiana tabacum (Common tobacco): PMM (A0A1S4A695)
- Oryza sativa subsp. indica (Rice): PMM (Q259G4)
- Oryza sativa subsp. japonica (Rice): PMM (Q7XPW5)
- Plasmodium falciparum (isolate 3D7): PF3D7_1017400 (Q8IJM5)
- Pseudomonas aeruginosa (strain ATCC 15692 / DSM 22644 / CIP 104116 / JCM 14847 / LMG 12228 / 1C / PRS 101 / PAO1): algC (P26276)
- Pseudomonas aeruginosa (strain UCBPP-PA14): algC (Q02E40)
- Pseudomonas putida (strain ATCC 47054 / DSM 6125 / CFBP 8728 / NCIMB 11950 / KT2440): algC (Q88C93)
- Pseudomonas syringae pv. tomato (strain ATCC BAA-871 / DC3000): algC (Q88BD4)
- Saccharomyces cerevisiae (strain ATCC 204508 / S288c) (Baker's yeast): SEC53 (P07283)
- Salmonella montevideo: manB (Q01411)
- Salmonella muenchen: manB (Q00330)
- Salmonella typhimurium (strain LT2 / SGSC1412 / ATCC 700720): manB (P26341), rfbK (P26405)
- Schizosaccharomyces pombe (strain 972 / ATCC 24843) (Fission yeast): pmm1 (Q9UTJ2)
- Sinorhizobium fredii (strain NBRC 101917 / NGR234): noeK (P55356)
- Solanum lycopersicum (Tomato) (Lycopersicon esculentum): PMM (Q1W377)
- Spinacia oleracea (Spinach): PMM (A0A0K9RL25)
- Thermococcus kodakarensis (strain ATCC BAA-918 / JCM 12380 / KOD1) (Pyrococcus kodakaraensis (strain KOD1)): TK1108 (Q68BJ6)
- Triticum aestivum (Wheat): PMM (Q1W374)
- Vibrio cholerae serotype O1 (strain ATCC 39315 / El Tor Inaba N16961): rfbB (Q06951)
- Xanthomonas campestris pv. campestris (strain ATCC 33913 / DSM 3586 / NCPPB 528 / LMG 568 / P 25): xanA (P0C7J2)
- Xanthomonas campestris pv. campestris (strain B100): xanA (B0RVK5)
